One subsystem of OptFlux repository model iFap484, a genome-scale metabolic model of Faecalibacterium prausnitzii: 1 reaction and 3 genes.

1. D-glucose transport via ABC system (periplasm), EC 3.6.3.17
   D-Glucose_C6H12O6 [extraorganism] + ATP_C10H16N5O13P3 [cytosol] + H2O_H2O [cytosol] → ADP_C10H15N5O10P2 [cytosol] + H+ [cytosol] + Phosphate_H3O4P [cytosol] + D-Glucose_C6H12O6 [cytosol]
   Genes: FAEPRAA2165_01139 and FAEPRAA2165_01137 and FAEPRAA2165_01138 and FAEPRAA2165_01139

Genes: FAEPRAA2165_01139, FAEPRAA2165_01137, FAEPRAA2165_01138

Subsystem: Glcucose Transporter